Organism: Arabidopsis thaliana
Source: AraCyc PMN 17

Reaction steps:
1. sucrose + H2O => β-D-fructofuranose + D-glucopyranose (EC 3.2.1.26, 3.2.1.48)
   enzyme: beta-fructofuranosidase, encoded by AT1G72000
   enzyme: neutral/alkaline invertase, encoded by CINV2 (AT4G09510); evidence: PMID 17220200. Note: CINV2 appears to function as a neutral invertase based on the phenotype of a cinv1/cinv2 double mutant ([PMID 19470642] cf [PMID 17220200]). It is predicted to be a cytosolic enzyme. CINV1, CINV2, and possibly other cytosolic invertases may play an important role in supplying carbon from sucrose to non-photosynthetic tissues [PMID 19470642].
   enzyme: neutral/alkaline invertase, encoded by CINV1 (AT1G35580); located in cytosol, nucleus, membrane; evidence: PMID 17220200, 21441406, 19470642. Note: CINV1 functions as an alkaline/neutral invertase in in vitro assays and plants with a mutation in the CINV1 gene have reduced invertase activity [PMID 17220200, 21441406]. The question of whether this enzyme should be categorized as neutral or alkaline has not yet been conclusively determined because different pH optima were reported in two different papers. One falls in the neutral range (pH 7.0-8.0) [PMID 17220200] while the other falls into the alkaline range (pH ~9.5) [PMID 21441406]. However, the Km values for sucrose reported in the two papers are quite similar: (~9.9 mM) [PMID 17220200] and (8.4 mM) [PMID 21441406]. The enzyme appears to be primarily cytosolic, but can also be detected in the nucleus and at membranes when expressed as an RFP fusion protein [PMID 17220200]. CINV1, CINV2, and possibly other cytosolic invertases may play an important role in supplying carbon from sucrose to non-photosynthetic tissues [PMID 19470642]. atinvg mutants have reduced root growth, reduced invertase activity, and increased expression of antioxidant genes under basal conditions. The levels of CINV1 / A/N-InvG transcripts rise in response to a hydrogen peroxide treatment [PMID 21441406]. These findings suggest that A/N-InvG may play a role in maintaining reactive oxygen species homeostasis in Arabidopsis cells [PMID 21441406]. CINV1 / A/N-INVG has been shown to interact with PIP5K9, a phosphatidylinositol monophosphate kinase [PMID 17220200].
   enzyme: neutral invertase, encoded by A/N-InvA (AT1G56560); inhibited by tris; located in mitochondrion; evidence: PMID 21441406. Note: A/N-InvA is a neutral invertase that breaks sucrose down into D-fructose and α-D-glucopyranose, based on in vitro assays using recombinant A/N-InvA and on enzyme assays performed using atinva mutants [PMID 21441406]. A/N-InvA is member of the larger family of alkaline/neutral invertases (GH100). GFP-tagged A/N-InvA localizes to the mitochondria. It is unclear what role the enzyme plays in that compartment, but it might be involved in interactions with mitochrondrial-associated hexokinases [PMID 21441406]. atinva mutants have reduced root growth, reduced invertase activity, and increased expression of antioxidant genes under basal conditions. The levels of A/N-InvA transcripts rise in response to a hydrogen peroxide treatment. These findings suggest that A/N-InvA may play a role in maintaining reactive oxygen species homeostasis in Arabidopsis cells [PMID 21441406].
   enzyme: invertase, encoded by cwINV4 (AT2G36190); located in cell wall (sensu Viridiplantae); evidence: PMID 19861655. Note: cwINV4 appears to function as a cell wall invertase based on the phenotype of cwinv4 mutants [PMID 19861655]. In addition, visualization of a cwINV4:GFP fusion protein provided some evidence of a cell wall localization for the protein [PMID 19861655]. cwINV4 transcripts are expressed at high levels in lateral and median nectaries and this enzyme plays an important role in nectar production [PMID 19861655].
   enzyme: invertase, encoded by AT3G13790
   enzyme: alkaline/neutral invertase, encoded by A/N-InvE (AT5G22510); located in chloroplast; evidence: PMID 20304912, 18034262. Note: A/N-INV-E is an alkaline/neutral invertase based on in vitro assays using recombinant protein [PMID 20304912] and experiments performed with inve (SALK_138953) mutants [PMID 18034262]. Recombinant A/N-InvE cannot hydrolyze other disaccharides (maltose, lactose, trehalose, cellobiose, and galactinol) in vitro [PMID 20304912]. Fluorescently-tagged A/N-InvE localizes to the chloroplast [PMID 18034262]. Therefore, a truncated version of the protein lacking the putative signal peptide was used for the in vitro assays [PMID 20304912]. A/N-InvE is implicated in the development of the photosynthetic apparatus and nitrogen assimilation in seedlings [PMID 20304912]. inve mutants also have reduced starch contents suggesting that this enzyme might be involved in carbohydrate storage and/or remobilization processes and may play a role in inter-organeller carbon flows [PMID 18034262].
2. D-glucopyranose + ATP => D-glucopyranose 6-phosphate + ADP + H+ (EC 2.7.1.1, 2.7.1.2)
   enzyme: hexokinase, encoded by AT1G47845, AT5G62573
   enzyme: hexokinase, encoded by HXK2 (AT2G19860); evidence: PMID 9014361, 10402427. Note: The Arabidopsis thaliana gene HXK2 was selected for its ability to complement the phenotype of the hxk1 hxk2 yeast double mutant, which completely lacks hexokinase (HXK) activity. The gene allowed the recombinant yeast strains to grown on media supplemented with fructose [PMID 9014361]. In spite of their ability to confer fructose utilization to the recombinant yeast, the enzyme encoded by this gene is unlikely to be a fructokinase as it is able to phosphorylate glucose (data not shown in [PMID 9014361]). A later study showed that its paralog Hexokinase-1 was indeed able to catalyze the phosphorylation of both glucose and fructose [PMID 10402427], although the enzyme shows a definite preference for the former. This, however, has not been demonstrated for the enzyme encoded by HXK2.
   enzyme: glucokinase, encoded by AT4G37840, AT3G20040, AT1G50460
   enzyme: hexokinase, encoded by HXK1 (AT4G29130); evidence: PMID 10402427, 9014361, 16376570. Note: The Arabidopsis thaliana gene HXK1 was selected for its ability to complement the phenotype of the hxk1 hxk2 yeast double mutant, which completely lacks hexokinase (HXK) activity. The gene allowed the recombinant yeast strains to grown on media supplemented with fructose [PMID 9014361]. In spite of their ability to confer fructose utilization to the recombinant yeast, the enzyme encoded by this gene is unlikely to be a fructokinase as it is able to phosphorylate glucose (data not shown [PMID 9014361]). However, a later study showed that the enzyme was indeed able to catalyze the phosphorylation of both glucose and fructose [PMID 10402427], although the enzyme shows a definite preference for the former.
   enzyme: glucokinase//fructokinase, encoded by AT1G47840
3. α-D-glucose 6-phosphate <=> β-D-fructofuranose 6-phosphate (EC 5.3.1.9)
   enzyme: glucose-6-phosphate isomerase, encoded by AT5G42740
   enzyme: phosphoglucose isomerase, encoded by PGI1 (AT4G24620); evidence: PMID 10806248. Note: An Arabidopsis mutant (pgi1-1) with a missense mutation of the PGI1 gene has a reduced plastidic phosphoglucose isomerase (PGI) activity representing only 6.5% of that of the wild-type [PMID 10806248]. The mutant is deficient in starch synthesis.
4. β-D-fructofuranose + ATP => H+ + β-D-fructofuranose 6-phosphate + ADP (EC 2.7.1.4)
   enzyme: fructokinase, encoded by AT1G06020, AT1G47845, AT2G31390, AT5G51830, AT4G37840, AT3G59480, AT1G69200, AT3G20040, AT4G28706, AT1G06030, AT4G10260, AT1G66430, AT1G50390, AT3G54090, AT1G50460, AT1G47840
   enzyme: hexokinase, encoded by HXK1 (AT4G29130); evidence: PMID 10402427, 9014361, 16376570. Note: The Arabidopsis thaliana gene HXK1 was selected for its ability to complement the phenotype of the hxk1 hxk2 yeast double mutant, which completely lacks hexokinase (HXK) activity. The gene allowed the recombinant yeast strains to grown on media supplemented with fructose [PMID 9014361]. In spite of their ability to confer fructose utilization to the recombinant yeast, the enzyme encoded by this gene is unlikely to be a fructokinase as it is able to phosphorylate glucose (data not shown [PMID 9014361]). However, a later study showed that the enzyme was indeed able to catalyze the phosphorylation of both glucose and fructose [PMID 10402427], although the enzyme shows a definite preference for the former.
   follows step 1

Genes (28): A/N-InvF, CINV2, CINV1, A/N-InvA, cwINV4, ATBFRUCT1, INV-E, AT1G47845, HXK2, HKL3, ATHXK4, AT5G62573, HKL1, HXK1, HXK3, AT5G42740, PGI1, AT1G06020, AT2G31390, AT5G51830, AT3G59480, FLN2, AT4G28706, AT1G06030, AT4G10260, AT1G66430, AT1G50390, FLN1

Pathway name: sucrose degradation III (sucrose invertase)

Identifier: PWY-621
Pathway class: Sucrose Degradation
Part of: superpathway of sucrose and starch metabolism I (non-photosynthetic tissue)
Linked pathways: β-D-fructofuranose 6-phosphate -> GDP-mannose biosynthesis -> glycolysis IV
References: PMID 8220487, 11525517

Summary:
Supporting evidence for this pathway in Arabidopsis thaliana col: This pathway is on the list of Common Viridiplantae Pathways (CVP) generated for the COMET project, which includes pathways that are thought to be present in all or most Viridiplantae species including algae. All UPP pathways are automatically imported into databases regardless of Pathologic predictions. Summary from MetaCyc: In this pathway sucrose is cleaved by invertase (EC 3.2.1.26). This enzyme acts on β-D-fructofuranosides, releasing β-D-fructofuranose. When acting on sucrose, the products are β-D-fructofuranose and D-glucopyranose. Invertases were studied extensively in yeast [PMID 4963242, 13172188], from which the enzyme was originally isolated in 1860. However, invertase activity is very common in plants and other organisms. The plant invertase activity is found in the cytoplasm, vacuole, and apoplast. The hexoses generated by invertase are used to meet the energy and substrate requirements of the organism for growth, storage, or energy production.
